E3 ubiquitin ligase: ASB8 (ankyrin repeat and SOCS box containing 8)
Species: Homo sapiens
Database: UbiBrowser, known E3 ligase substrates
Description: E3 family: SOCS_VHL_BC-box

Substrates (2):
- IK (IK cytokine): In turn, ASB8 facilitated K48-linked ubiquitination and degradation of IKKbeta via the ubiquitin-proteasome pathway, resulting in remarkable inhibition of I-kappa-B-alpha (IkappaBalpha) and of p65 phosphorylation, consequently suppressing NF-kappaB activity; PMID 31009856
- IKBKB (inhibitor of nuclear factor kappa B kinase subunit beta): In turn, ASB8 facilitated K48–linked ubiquitination and degradation of IKKβ via the ubiquitin–proteasome pathway, resulting in remarkable inhibition of I-kappa-B-alpha (IκBα) and of p65 phosphorylation, consequently suppressing NF-κB activity.; PMID 31009856
